VPS13D: pathway-derived functional interactions
Reactome functional interaction network. Organism: Homo sapiens.

VPS13D is acted on by [expression control] CTCF.